Curated chemical-gene interactions, Comparative Toxicogenomics Database
Organism: Mus musculus

The compound results in decreased expression of mRNA:
- Retn (PMID 23563205)

Compound: CAY10415 (MeSH C580959)
